fluorene
Homo sapiens, Comparative Toxicogenomics Database, MeSH C041509

Fluorene results in increased activity of protein:
- AHR (PMID 17665671)
- CAT (PMID 32856796)
- NR1I3 (PMID 28927721)

Fluorene results in increased expression of mRNA:
- IL6, TNF (PMID 32856796)
- NOS3 (PMID 15183461)

Fluorene results in increased expression of protein:
- IL6, TNF (PMID 32856796)
- NOS3 (PMID 15183461)

Fluorene metabolite results in decreased methylation of gene:
- AHRR, F2RL3 (PMID 32385190)

Fluorene results in decreased expression of mRNA:
- TGFB1 (PMID 32856796)

Interactions in context:
- [acenaphthene co-treated with anthracene co-treated with 1,12-benzoperylene co-treated with 1,2,5,6-dibenzanthracene co-treated with fluorene co-treated with naphthalene co-treated with phenanthrene] results in increased activity of AHR protein (PMID 17665671)
- [phenanthrene co-treated with fluorene] results in increased activity of CAT protein (PMID 32856796)
- [fluorene co-treated with phenanthrene] results in increased expression of IL6 mRNA (PMID 32856796)
- [fluorene co-treated with phenanthrene] results in increased expression of IL6 protein (PMID 32856796)
- 1-(2-(3-(4-methoxyphenyl)propoxy)-4-methoxyphenylethyl)-1H-imidazole inhibits the reaction [fluorene results in increased expression of NOS3 protein] (PMID 15183461)
- 1,2-bis(2-aminophenoxy)ethane N,N,N',N'-tetraacetic acid acetoxymethyl ester inhibits the reaction [fluorene results in increased expression of NOS3 mRNA] (PMID 15183461)
- nickel chloride inhibits the reaction [fluorene results in increased expression of NOS3 protein] (PMID 15183461)
- Proadifen inhibits the reaction [fluorene results in increased expression of NOS3 protein] (PMID 15183461)
- [fluorene co-treated with phenanthrene] results in increased expression of TNF mRNA (PMID 32856796)
- [fluorene co-treated with phenanthrene] results in increased expression of TNF protein (PMID 32856796)

Effects on cell and tissue processes:
- fluorene results in decreased cellular metabolic process, in A549 Cells (PMID 32856796)
- [phenanthrene co-treated with fluorene] results in decreased cellular metabolic process, in A549 Cells (PMID 32856796)
- fluorene affects lipid catabolic process, in A549 Cells (PMID 32856796)
- [fluorene affects lipid catabolic process] which results in increased abundance of Malondialdehyde, in A549 Cells (PMID 32856796)
- fluorene affects reactive oxygen species metabolic process, in A549 Cells, Intracellular Space (PMID 32856796)
- [fluorene affects reactive oxygen species metabolic process] which results in increased abundance of Reactive Oxygen Species, in A549 Cells, Intracellular Space (PMID 32856796)
- fluorene promotes the reaction [[phenanthrene affects reactive oxygen species metabolic process] which results in increased abundance of Reactive Oxygen Species], in A549 Cells, Intracellular Space (PMID 32856796)
- phenanthrene promotes the reaction [[fluorene affects reactive oxygen species metabolic process] which results in increased abundance of Reactive Oxygen Species], in A549 Cells, Intracellular Space (PMID 32856796)
- [fluorene co-treated with phenanthrene] results in increased superoxide dismutase activity, in A549 Cells (PMID 32856796)
- fluorene results in increased superoxide dismutase activity, in A549 Cells (PMID 32856796)
